MAP2K6 (mitogen-activated protein kinase kinase 6)
Signalling relations curated in SPIKE. Organism: Homo sapiens.

- Member of: MKK3/6 (family)
- Upstream: LRRK2 activates (+) MAP2K6 by phosphorylation. Shown only In Vitro [Gloeckner 2009, PMID 19302196]
- Upstream: ABL1 activates (+) MAP2K6 by physical interaction [Galan-Moya 2008, PMID 17893873]
- Upstream: ABL1 activates (+) the regulation of p38 by MAP2K6 by physical interaction, acting on MAP2K6 [Galan-Moya 2008, PMID 17893873]
- Upstream: MAP3K4 activates (+) MAP2K6 by phosphorylation [Takekawa 2005, PMID 15866172]
- Downstream: MAP2K6 activates (+) MAPK11 by phosphorylation [Han 1996, PMID 8621675]
- Downstream: MAP2K6 activates (+) p38 by phosphorylation [Wang W 2002, PMID 11971971]
- Interacts with: GADD45G (Y2H) [PMID 17145710]; PLCB2 (IP) [PMID 16189514]; GADD45A (Y2H) [PMID 17145710]; PKN1 (Y2H) [PMID 12761180, 17145710]; SMAD7 [PMID 12589052]; MAPK14 (IP) [PMID 16189514, 17255949]; GADD45B (Y2H) [PMID 17145710]; MAP3K4 (Y2H) [PMID 12052864, 17145710]